Organism: Saccharomyces cerevisiae S288C
Source: CYC2008 curated catalogue

Subunits:
SCC2
SCC4

Method: Affinity Capture-MS
References: PMID 10882066

Complex: cohesin loading factor complex